Candidate Homo sapiens genes, from OCR of the figure and alias matching: MYD88, MAVS, NLRP2, IRF3

Caption: Regulatory pathways of NLRP2 in metabolic inflammation.NLRP2 regulates inflammatory signaling, metabolic homeostasis, and oxidative stress responses. NLRP2 suppresses NF-κB signaling and type I interferon responses to limit excessive inflammatory activation. In MASLD-related metabolic inflammation, NLRP2 activates Nrf2-mediated antioxidant signaling, mitigating hepatic inflammation, oxidative stress, and metabolic dysfunction
Paper: NLR inflammasome pathways: key targets for pathogenesis and therapy of metabolic diseases. Jun Zhou, et al. Front Immunol. 2026 May 29;17(NA). PMC13257947, F8
Pathway figure: Regulatory pathways of NLRP2 in metabolic inflammation
